Saccharin
Homo sapiens, Comparative Toxicogenomics Database, MeSH D012439

Saccharin results in increased activity of protein:
- TAS2R31 (PMID 21629661)
- TRPV1 (PMID 17567713)

Interactions in context:
- Saccharin binds to and results in decreased activity of CA3 protein (PMID 17826101)

Effects on cell and tissue processes:
- [Niclosamide co-treated with [[2,2',2''-terpyridine binds to Palladium binds to Chlorine] which binds to Saccharin]] results in increased activation of cysteine-type endopeptidase activity involved in apoptotic process, in MCF-7 Cells, Neoplastic Stem Cells (PMID 26234907)
- [[Niclosamide co-treated with [[2,2',2''-terpyridine binds to Palladium binds to Chlorine] which binds to Saccharin]] results in increased activation of cysteine-type endopeptidase activity involved in apoptotic process] which results in increased cleavage of KRT18 protein, in MCF-7 Cells, Neoplastic Stem Cells (PMID 26234907)
- [[2,2',2''-terpyridine binds to Palladium binds to Chlorine] which binds to Saccharin] which results in increased apoptotic chromosome condensation, in MCF-7 Cells, Neoplastic Stem Cells (PMID 26234907)
- Niclosamide promotes the reaction [[[2,2',2''-terpyridine binds to Palladium binds to Chlorine] which binds to Saccharin] which results in increased apoptotic chromosome condensation], in MCF-7 Cells, Neoplastic Stem Cells (PMID 26234907)
- Saccharin affects cellular calcium ion homeostasis, in Neurons, Cell Line, Tumor (PMID 34748853)
- [Saccharin affects cellular calcium ion homeostasis] which results in increased abundance of Calcium, in Neurons, Cell Line, Tumor (PMID 34748853)
- Saccharin results in decreased cellular metabolic process, in Neurons, Cell Line, Tumor (PMID 34748853)
- [[2,2',2''-terpyridine binds to Palladium binds to Chlorine] which binds to Saccharin] which results in increased positive regulation of cell death, in MCF-7 Cells, Neoplastic Stem Cells (PMID 26234907)
- Niclosamide promotes the reaction [[[2,2',2''-terpyridine binds to Palladium binds to Chlorine] which binds to Saccharin] which results in increased positive regulation of cell death], in MCF-7 Cells, Neoplastic Stem Cells (PMID 26234907)
- [Saccharin results in increased activity of TAS2R31 protein] which results in increased positive regulation of cytosolic calcium ion concentration, in HEK293 Cells (PMID 21629661)
- Saccharin affects reactive oxygen species metabolic process, in Neurons, Cell Line, Tumor (PMID 34748853)
- [Saccharin affects reactive oxygen species metabolic process] which results in decreased abundance of Reactive Oxygen Species, in Neurons, Cell Line, Tumor (PMID 34748853)
